MNXR201403: reaction in the MetaNetX namespace

Reaction: PMF [side 1] + pemetrexed [side 1] = PMF [side 2] + pemetrexed [side 2]
Mass and charge balanced. Transport between compartments.

The same reaction in each source database:
- Rhea 70171: pemetrexed(in) + H(+)(in) = pemetrexed(out) + H(+)(out)
